ACAD10, acyl-CoA dehydrogenase family, member 10 (Macaca mulatta)
============================================================

Lipid-related gene in the LIPID MAPS Proteome Database (LMP013685). Gene ID 711080.

Alternate names: acyl-CoA dehydrogenase family, member 10;
Map Location: chromosome:11